Caption: Metabolic and morphologic engineering of E. coli strains for polylactic acid production. Exogenous vectors expressed the genes of key enzymes which are involved in the biosynthesis pathway of polylactic acid. The gene of ackA was deleted in the engineered strains to reduce the competitive by-product of acetic acid. The gene of sulA was expressed in engineered stains for larger cell space. Full names of abbreviations are as follows: PLA, polylactic acid; PhaC, PHA synthase; PCT, propionyl-CoA transferase; LDH, lactate dehydrogenase; Glu, glucose; PEP, phosphoenolpyruvate; PYR, pyruvate; Ac-CoA, acetyl co-enzyme A; AA, acetic acid; LA, lactic acid.
Paper: Class I Polyhydroxyalkanoate (PHA) Synthase Increased Polylactic Acid Production in Engineered Escherichia Coli. Mengxun Shi, et al. Front Bioeng Biotechnol. 2022;10:919969. PMC9261260, F1
Pathway figure: Class I Polyhydroxyalkanoate (PHA) Synthase Increased Polylactic Acid Production in Engineered Escherichia Coli
